Organism: Homo sapiens

Regulation collected from pathway and interaction resources:
- NFE2L2 (Nuclear factor erythroid 2-related factor 2) induces transcription of [this gene product] [SIGNOR; PMID 29953917]
- SNAI1 (Zinc finger protein SNAI1) represses transcription of [this gene product] [SIGNOR; PMID 29305973]
- hsa-miR-29a-3p targets the mRNA of [this gene product] [miRTarBase; PMID 20566844]
- hsa-miR-7973 targets the mRNA of [this gene product] [miRTarBase; PMID 32042028]

Intercellular roles and location: ecm, intracellular, ligand regulator, receptor, secreted

Target: PXDN
Identifier: Q92626
Protein name: Peroxidasin homolog